IDP1 (SGD:S000002224)
Organism: Saccharomyces cerevisiae S288C
Type: Gene Ontology causal activity model

Annotated activities:
- IDP1 has isocitrate dehydrogenase (NADP+) activity [PMID 15574419]
- IDP1 acts in L-glutamate biosynthetic process [PMID 15574419]
Other statements:
- IDP1 (located in mitochondrial nucleoid) [PMID 15692048]
- IDP1 (located in mitochondrion) [PMID 24769239]
- isocitrate dehydrogenase (NADP+) activity